Increase, Abnormal osmoregulation
Key event 1768, AOP-Wiki

Level of organisation: Tissue
Upstream events: Increase, Protein oxidation
Downstream events: Increase, Body fluid overload
Taxa (evidence): Animals (high)
Life stages: All life stages (high)
Sex: Unspecific (high)

Part of:
- Excessive reactive oxygen species production leading to mortality (1) (AOP 327, as key event)

How it works:
Osmoregulation represents the active regulation of fluid volume and concentration of ions. Abnormal osmoregulation represents a loss of normal homeostatic conditions of ion concentrations and fluid volume, often due to a stressor. Organisms use active transport and diffusion to regulate ion concentrations through intake rates, and the ion concentration/fluid balance based on frequency and ion concentrations in excretion (ex. urine).

How it is measured or detected:
Osmolality can be measured using an osmometer. Specific ion concentrations can be measured via ion chromatography, spectrophotometry, or enzyme assays (Buzanovskii 2016).

Taxonomic applicability:
Life Stage: Applies to all life stages; not specific to any life stage.
Sex: Applies to both males and females; not sex-specific.
Taxonomic: Present broadly in animals that are active osmoregulators.

References:
Buzanovskii, V.A. 2016. Ion chromatography, spectrophotometry, titrimetry, and gravimetry measurements of sodium concentration in the blood. Measurement Techniques 59(6): 678-683.
NOTE: Italics symbolize edits from John Frisch